A drug

Properties:
Formula: C42H65N11O12
Exact mass: 915.4814
Mol weight: 916.03

Efficacy:
Oxytocic, Oxytocin receptor agonist

Targets:
OXTR

Pathways of the targets:
Calcium signaling pathway (hsa04020)
Neuroactive ligand-receptor interaction (hsa04080)

Name of this drug: Cargutocin (JAN/INN)
KEGG drug D09797

Classification:
Target-based classification of drugs > G Protein-coupled receptors > Rhodopsin family > Oxytocin > OXTR

Comment:
Oxytocin derivative

Cross-references:
CAS: 33605-67-3
PubChem: 124490537
LigandBox: D09797
